Regulator: SIR4
Species: Saccharomyces cerevisiae S288C
Database: Saccharomyces Genome Database
Regulator gene: YDR227W, chromatin-silencing protein SIR4

Repressed targets (1):
- COS6 (YGR295C), Cos6p: RNA-seq, mitotic cell cycle
